MNXR130877: memapsin 2

Reaction: ((7-methoxycoumarin-4-yl)acetyl)-Ser-Glu-Val-Asn-Leu + Asp-Ala-Glu-Phe-Lys(2,4-dinitrophenyl) = ((7-methoxycoumarin-4-yl)acetyl)-Ser-Glu-Val-Asn-Leu-Asp-Ala-Glu-Phe-Lys(2,4-dinitrophenyl) + H2O
Not balanced or not checked.
Compounds:
- ((7-methoxycoumarin-4-yl)acetyl)-Ser-Glu-Val-Asn-Leu (MNXM165235; sabiorkM:27131)
- Asp-Ala-Glu-Phe-Lys(2,4-dinitrophenyl) (MNXM167134; sabiorkM:27130)
- ((7-methoxycoumarin-4-yl)acetyl)-Ser-Glu-Val-Asn-Leu-Asp-Ala-Glu-Phe-Lys(2,4-dinitrophenyl) (MNXM165236; sabiorkM:27132)
- H2O (WATER; mnx:WATER), H2O, charge 0, SMILES [H]O[H]
EC numbers: 3.4.23.46 (memapsin 2)

The same reaction in each source database:
- SABIO-RK 11877: H2O + ((7-methoxycoumarin-4-yl)acetyl)-Ser-Glu-Val-Asn-Leu-Asp-Ala-Glu-Phe-Lys(2,4-dinitrophenyl) = Asp-Ala-Glu-Phe-Lys(2,4-dinitrophenyl) + ((7-methoxycoumarin-4-yl)acetyl)-Ser-Glu-Val-Asn-Leu
